RHEA:58172: beta-pinacene synthase

Enzyme classification: EC 4.2.3.200, beta-pinacene synthase
Equation: (2E,6E,10E)-geranylgeranyl diphosphate = beta-pinacene + diphosphate
Left side:
- (2E,6E,10E)-geranylgeranyl diphosphate [2-trans,6-trans,10-trans-geranylgeranyl diphosphate(3−)]: CHEBI:58756; formula C20H33O7P2, charge -3; SMILES CC(C)=CCC/C(C)=C/CC/C(C)=C/CC/C(C)=C/COP(=O)([O-])OP(=O)([O-])[O-]
Right side:
- beta-pinacene: CHEBI:139494; formula C20H32, charge 0; SMILES C/C1=C/C=C(/C(C)C)CC/C(C)=C/CC/C(C)=C/CC1
- diphosphate [diphosphate(3−)]: CHEBI:33019; formula HO7P2, charge -3; SMILES O=P([O-])([O-])OP(=O)([O-])O
Reaction SMILES (left to right): CC(C)=CCC/C(C)=C/CC/C(C)=C/CC/C(C)=C/COP(=O)([O-])OP(=O)([O-])[O-]>>C/C1=C/C=C(/C(C)C)CC/C(C)=C/CC/C(C)=C/CC1.O=P([O-])([O-])OP(=O)([O-])O
Status: approved, chemically balanced.
Gene Ontology function: GO:0106100 beta-pinacene synthase activity
Cross-references: MetaCyc RXN-20045; KEGG R12269

Enzymes curated in Swiss-Prot (1 proteins, 1 organisms):
- Dictyostelium discoideum (Social amoeba): TPS5, Beta-pinacene synthase (Q54TW4; physiological direction left-to-right; experimental; PMID:28696553)

Literature: PMID:28696553
